PTPRS (Homo sapiens): relations recorded in HumanCyc
These relations were computed from reaction records, so a cited paper may support only one of the underlying steps.

PTPRS catalyses a step that precedes the step catalysed by SELENOO [PMID 30270044]; TPST1 [PMID 9501187]; TPST2.